Pathway figure: Proposed biosynthetic pathway from L-Phe to diarylheptanoids and gingerol-related compounds in ginger and turmeric
Paper: Ginger and turmeric expressed sequence tags identify signature genes for rhizome identity and development and the biosynthesis of curcuminoids, gingerols and terpenoids. Hyun Jo Koo, et al. BMC Plant Biol. 2013;13:27-27. PMC3608961, F1

Caption: Proposed biosynthetic pathway from L-Phe to diarylheptanoids and gingerol-related compounds in ginger and turmeric. Enzymes are as follows: PAL = phenylalanine ammonia lyase; C4H = cinnamate 4-hydroxylase; 4CL = 4-coumarate:CoA ligase; CST = p-coumaroyl shikimate transferase; C3´H = p-coumaroyl 5-O-shikimate 3´-hydroxylase; OMT = O-methyltransferase; CCOMT = caffeoyl-CoA O-methyltransferase; SAMS = S-adenosylmethionine synthetase; SAHC = S-adenosylhomocysteine. All conversions have been demonstrated in other species, except for those catalyzed by the polyketide synthases, the reductases, and the hydroxylases and OMTs that would convert bisdemethoxycurcumin via demethoxycurcumin to curcumin (indicated by dashed arrows). The polyketide synthases indicated represent two distinct classes that work in tandem: diketide synthases and curcuminoid/gingerol synthases. Different combinations of these two classes appear to be responsible for production of different compounds in these plants. The large red X and the solid arrows associated with the DKS1 + CURS reactions indicate that formation of curcumin has been demonstrated to proceed directly from feruloyl-CoA, and not through the orthodiol intermediate B. Compounds A and B, therefore, are not likely to be intermediates in the pathway to curcumin but instead are likely to be products of a different pair of PKS enzymes.
